Pathway figure: Targeting LCSCs by suppression of autophagy and Nanog.Autophagy positively regulated LCSCs by suppressing p53 and favoring the activity of Nanog
Paper: Targeting liver cancer stem cells for the treatment of hepatocellular carcinoma. Na Li, et al. Therap Adv Gastroenterol. 2019;12:1756284818821560. PMC6348509, F1
Possible Homo sapiens genes, matched automatically to the figure's text: TLR4, NANOG, CD24, TWIST1, STAT3, HGF, ABCB1, ABCG2, NUMB, ICAM1, AURKA

Caption: Targeting LCSCs by suppression of autophagy and Nanog.Autophagy positively regulated LCSCs by suppressing p53 and favoring the activity of Nanog. Mitophagy suppressed p53 which otherwise was activated by PINK1 on mitochondria to downregulate Nanog. Autophagy mediated HGF binding with its receptor Met to activate STAT3 which was also phosphorylated by IL-6, OB-R and TLR4. The pSTAT3 and Nanog directly interacted to trigger Twist1-CD24 axis. Nanog, the downstream of TLR4 and PreS1, suppressed p53 by phosphorylation of Numb and destabilization of Numbp53 complex via the Nanog-AURKA-aPKCζ pathway. Moreover, Nanog upregulated the level of ICAM-1, ABCB1 and ABCG2 which favored the self-renewal and chemoresistance of LCSCs. The autophagy inhibitor chloroquine could block the self-renewal of LCSCs. It inhibited autophagy by decreasing autophagosome–lysosome fusion which formed autolysosomes to degrade the cytoplasmic components. Chloroquine may block pSTAT3 and Nanog and keep the p53 activity from being suppressed by autophagy in LCSCs. On the other hand, the Nanog-targeting shRNA via lentiviral particles could efficiently block the expression of Nanog at both mRNA and protein levels by cleavage of Nanog mRNA. Nanog silence by shRNA which showed a long-term depletion of the targeted gene impaired both the self-renewal and the chemoresistance of LCSCs. Chloroquine and Nanog shRNA may provide potential LCSC-targeting approaches by the suppression of autophagy and Nanog respectively.ABCG2, ATP-binding cassette G 2; ABCB1, ATP-binding cassette subfamily B member 1; AURKA, Aurora A kinase; aPKCζ, atypical protein kinase C zeta; HGF, hepatocyte growth factor; ICAM-1, intercellular adhesion molecule 1; LCSC, liver cancer stem cell; OB-R, the leptin receptor; PINK1, Pten-induced putative kinase 1; STAT3, signal transducer and activator of transcription 3; shRNA, short hairpin RNA; TLR4, Toll-like receptor 4.
